N,N-dihydroxy-L-aspartate (cpd39622) in ModelSEED biochemistry

formula C4H5NO6, charge -2; SMILES O=C([O-])C[C@@H](C(=O)[O-])N(O)O; InChIKey YBYXZVYDFGHKQO-REOHCLBHSA-L

MetaCyc CPD-24765; ChEBI 180680

Formed in:
- NADPH + O2 + H+ + (2S)-2-(hydroxyamino)butanedioic acid => H2O + NADP + N,N-dihydroxy-L-aspartate (rxn56647)
Consumed in:
- N,N-dihydroxy-L-aspartate => H2O + (2S)-2-nitrosobutanedioate (rxn56649)